Pathway figure: Signaling pathway and GO analyses were performed to identify the biological functions of the subsets of differentially expressed genes after BP5 treatment
Paper: PMC6354878
Text mining of the figure suggests these Homo sapiens genes: APC, PPIA, CAT, SAMD9L
